Type: protein
Organism: Homo sapiens

Curated causal relations that act on it:
1. 2-oxoglutarate(2-) (small molecule) up-regulates the activity of [this protein] by chemical activation.
  Evidence (PMID 29981745): Histone lysine demethylases (KDMs) are 2-oxoglutarate-dependent dioxygenases (2-OGDDs) that regulate gene expression by altering chromatin structure.  2-OG is a central intermediate of the Krebs cycle, where it is produced by isocitrate dehydrogenase (IDH) isoenzymes 2 and 3.

Regulated entity: KDM3B
Identifier: Q7LBC6
Protein name: Lysine-specific demethylase 3B